L-arginine biosynthesis in Staphylococcus aureus (strain Newman)

Class: Amino-acid biosynthesis

Regulator: Arginine repressor, gene argR (NWMN_1426), UniProt A6QH66
  Location: Cytoplasm
  Function: Regulates arginine biosynthesis genes.

Sub-pathway: N(2)-acetyl-L-ornithine from L-glutamate
Step 2 of 4: Acetylglutamate kinase, gene argB (NWMN_0126), UniProt A6QDG6, EC 2.7.2.8
  N-acetyl-L-glutamate + ATP = N-acetyl-L-glutamyl 5-phosphate + ADP [RHEA:14629]
  Location: Cytoplasm
  Function: Catalyzes the ATP-dependent phosphorylation of N-acetyl-L-glutamate.
  Evidence for the pathway: by sequence model

Sub-pathway: carbamoyl phosphate from bicarbonate
Step 1 of 1: Carbamoyl phosphate synthase large chain, gene carB (NWMN_1114), UniProt A6QGA4, EC 6.3.4.16, 6.3.5.5
  hydrogencarbonate + L-glutamine + 2 ATP + H2O = carbamoyl phosphate + L-glutamate + 2 ADP + phosphate + 2 H(+) [RHEA:18633]
  hydrogencarbonate + NH4(+) + 2 ATP = carbamoyl phosphate + 2 ADP + phosphate + 2 H(+) [RHEA:18029]
  Cofactors: Mg(2+), Mn(2+)
  Evidence for the pathway: by sequence model

Sub-pathway: L-arginine from L-ornithine and carbamoyl phosphate
Step 1 of 3: Ornithine carbamoyltransferase, gene argF (NWMN_1078), UniProt A6QG68, EC 2.1.3.3
  carbamoyl phosphate + L-ornithine = L-citrulline + phosphate + H(+) [RHEA:19513]
  Location: Cytoplasm
  Function: Reversibly catalyzes the transfer of the carbamoyl group from carbamoyl phosphate (CP) to the N(epsilon) atom of ornithine (ORN) to produce L-citrulline.
Step 2 of 3: Argininosuccinate synthase, gene argG (NWMN_0832), UniProt A6QFH2, EC 6.3.4.5
  L-citrulline + L-aspartate + ATP = 2-(N(omega)-L-arginino)succinate + AMP + diphosphate + H(+) [RHEA:10932]
  Location: Cytoplasm
  Evidence for the pathway: by sequence model
Step 3 of 3: Argininosuccinate lyase, gene argH (NWMN_0831), UniProt A6QFH1, EC 4.3.2.1
  2-(N(omega)-L-arginino)succinate = fumarate + L-arginine [RHEA:24020]
  Location: Cytoplasm
  Evidence for the pathway: by sequence model
